Multiple modes by which opioid peptides, and in turn receptor signaling, can be modulated by antidepressants
Antidepressants and the endogenous opioid system. Lloyd D. Fricker, et al. Biochem Pharmacol. 2025 Dec;242(Pt 4). PMC12571423, F8

Multiple modes by which opioid peptides, and in turn receptor signaling, can be modulated by antidepressants. Conventional antidepressants such as fluoxetine have been shown to upregulate the level of proenkephalin mRNA in some rodent brain regions following chronic treatment. In secretory granules co-expressing catecholamines and opioid peptides, the catecholamines inhibit enzymes involved in enkephalin biosynthesis such as prohormone convertase 1, prohormone convertase 2, and carboxypeptidase E. Reserpine reduces levels of catecholamines within secretory granules, thereby leading to elevated levels of enkephalin in these secretory granules. Chronic treatment with fluoxetine has been found to decrease expression of Mme mRNA in some rodent brain regions, although these studies did not provide a sufficient ‘n’ for statistical testing; Mme encodes a peptidase named ‘enkephalinase’ which degrades extracellular enkephalin. Opioid peptides bind receptors such as the mu opioid receptor (MOR) and activate signaling by the G protein pathway or β-arrestin pathway leading to biological effects. MOR is directly activated by the rapid-acting antidepressant tianeptine, which is a full agonist. The MOR partial agonist buprenorphine, commonly used for maintenance therapy in patients with opioid use disorder, also has been found to be an effective rapid-acting antidepressant. Another rapid-acting antidepressant, ketamine, activates MOR as an allosteric modulator, augmenting the effectiveness of low concentrations of opioid peptides. Key: Green, upregulation or activation; Red, downregulation or inhibition

Text mining of the figure suggests these Homo sapiens genes: OMA1, PCSK1, KRT16, ENPP1, PKD1, TPD52, KRT6B, KRT17, PCSK2, PKD2, CBX4, CPE, MME, MMP12, GNAO1, GNAI1, GNAI2, GNAI3, GNAT1, GNAT2, GNAT3, GNAZ, GNAS, GNAL, GNAQ, GNA11, GNA14, GNA15, GNA12, GNA13, OPRM1
